Regulon: EFG1 regulon
Organism: Candida glabrata CBS138
Source: YEASTRACT+
Targets: 1164 genes: 0 with DNA binding evidence, 1164 with expression evidence, 0 with both
Sign: positive means that the factor raises the gene's expression
Systematic name: CAGL0M07634g

RT-PCR - wt vs TF mutant (indirect evidence; PMID 34285314). Strain KUE100. Condition: SDB, pH 5.6, 30.C, 30 rpm, 24h. Genes positively regulated (2):
AWP13, PWP5

RT-PCR - wt vs TF mutant (indirect evidence; PMID 34285314). Strain KUE100. Condition: SDB, pH 5.6, 30.C, 30 rpm, 48h. Genes positively regulated (2):
AWP13, PWP5

RNA-seq - wt vs TF mutant (indirect evidence; PMID 34285314). Strain KUE100. Condition: SDB, pH 5.6, 30.C, 30 rpm, 24h. Genes negatively regulated (514):
ACE2, ADH1, ALD5, AMT1, ATP1, ATP16, ATP2, ATP7, CAGL0A00561g, CAGL0A00627g, CAGL0A00825g, CAGL0A01111g, CAGL0A01133g, CAGL0A01155g, CAGL0A01474g, CAGL0A01606g, CAGL0A01760g, CAGL0A01980g, TRR1, CAGL0A02552g, CAGL0A02596g, CAGL0A02860g, CAGL0A03256g, CAGL0A03630g, CAGL0A03718g,
CAGL0A04081g, CAGL0A04169g, CAGL0A04345g, CAGL0A04389g, CAGL0A04653g, CAGL0A04829g, CAGL0B00715g, CAGL0B00814g, CAGL0B01188g, CAGL0B01617g, CAGL0B01859g, CAGL0B02299g, CAGL0B02497g, CAGL0B02585g, CAGL0B03091g, CAGL0B03201g, CAGL0B03267g, CAGL0B03355g, CAGL0B03553g, PST3, CAGL0B03707g, CAGL0B04411g, CAGL0C00407g, CAGL0C00451g, ISW1,
CAGL0C02101g, CAGL0C02475g, CAGL0C03135g, CAGL0C03696g, CAGL0C03916g, CAGL0C03938g, CAGL0C04213g, CAGL0C04389g, CAGL0C04433g, CAGL0C05313g, CAGL0D00198g, CAGL0D00462g, CAGL0D00528g, CAGL0D00726g, CAGL0D00924g, CAGL0D01320g, CAGL0D01342g, CAGL0D01430g, CAGL0D01826g, CAGL0D02310g, CAGL0D02332g, CAGL0D03080g, CAGL0D03278g, CAGL0D03542g, CAGL0D03652g,
CAGL0D03696g, CAGL0D03806g, CAGL0D04158g, CAGL0D04268g, CAGL0D04620g, CAGL0D04796g, CAGL0D04950g, CAGL0D06336g, CAGL0E01529g, CAGL0E01903g, CAGL0E02123g, CAGL0E02145g, CAGL0E02233g, CAGL0E02409g, CAGL0E02805g, CAGL0E02827g, CAGL0E02915g, CAGL0E03542g, CAGL0E03872g, CAGL0E03960g, CAGL0E04114g, CAGL0E04136g, CAGL0E04180g, CAGL0E04224g, CAGL0E04576g,
CAGL0E05302g, CAGL0E06138g, CAGL0F00209g, CAGL0F00671g, CAGL0F01133g, CAGL0F01155g, CAGL0F01529g, CAGL0F01727g, SHM2, CAGL0F01969g, CAGL0F02079g, CAGL0F02497g, CAGL0F02513g, CAGL0F02519g, CAGL0F02651g, CAGL0F02849g, CAGL0F03201g, CAGL0F03421g, CAGL0F03949g, CAGL0F04323g, CAGL0F04719g, CAGL0F04895g, ZCF11, CAGL0F05885g, CAGL0F06061g,
CAGL0F06369g, CAGL0F06897g, CAGL0F06919g, CAGL0F07425g, CAGL0F07469g, CAGL0F07491g, CAGL0F07645g, CAGL0F08525g, CAGL0F08833g, CHS5, CAGL0G01452g, CAGL0G01925g, CAGL0G02123g, CAGL0G02145g, CAGL0G02387g, CAGL0G02497g, PDC5, CAGL0G03333g, CAGL0G03685g, CAGL0G03751g, CAGL0G04433g, CAGL0G04565g, CAGL0G04697g, CAGL0G04829g, CAGL0G04917g,
CAGL0G05247g, CAGL0G05379g, CAGL0G05896g, CAGL0G06226g, CAGL0G06270g, CAGL0G06666g, CAGL0G06754g, CAGL0G06864g, CAGL0G06930g, CAGL0G07249g, CAGL0G07271g, CAGL0G07315g, CAGL0G08085g, CAGL0G08129g, CAGL0G08470g, CAGL0G08932g, CAGL0G08954g, CAGL0G09174g, CAGL0G09295g, CAGL0G09515g, CAGL0G09581g, CAGL0G09801g, CAGL0G09867g, CAGL0G10131g, CAGL0G10153g,
CAGL0H00572g, CAGL0H00594g, CAGL0H00803g, CAGL0H00891g, CAGL0H01144g, CAGL0H01221g, CAGL0H01573g, CAGL0H02255g, CAGL0H02387g, CAGL0H02453g, CAGL0H02651g, CAGL0H02695g, CAGL0H02805g, CAGL0H02827g, CAGL0H03003g, CAGL0H03179g, CAGL0H03289g, CAGL0H03707g, CAGL0H03883g, CAGL0H04147g, CAGL0H04191g, CAGL0H04477g, CAGL0H05049g, CAGL0H05071g, CAGL0H05357g,
CAGL0H05379g, CAGL0H05489g, CAGL0H05775g, CAGL0H05797g, CAGL0H05907g, CAGL0H06391g, CAGL0H06523g, CAGL0H06963g, CAGL0H07007g, CAGL0H07227g, CAGL0H07491g, CAGL0H08085g, CAGL0H08602g, CAGL0H08712g, CAGL0H09020g, CAGL0H09328g, CAGL0H09548g, CAGL0H09746g, CAGL0H10076g, CAGL0H10208g, CAGL0H10274g, CAGL0I00418g, CAGL0I00484g, CAGL0I00550g, CAGL0I00660g,
CAGL0I01188g, CAGL0I01232g, CAGL0I01474g, CAGL0I01804g, CAGL0I01848g, CAGL0I01914g, CAGL0I02090g, CAGL0I02222g, CAGL0I02288g, CAGL0I02464g, CAGL0I02750g, CAGL0I02904g, CAGL0I03410g, CAGL0I03432g, CAGL0I03454g, CAGL0I03520g, CAGL0I03542g, SLC1, CAGL0I04224g, CAGL0I04268g, ATP3, CAGL0I04818g, CAGL0I05104g, CAGL0I05544g, CAGL0I05676g,
CAGL0I05940g, CAGL0I06534g, CAGL0I06644g, CAGL0I07073g, CAGL0I07117g, CAGL0I07139g, CAGL0I07491g, CAGL0I07535g, CAGL0I08239g, CAGL0I08723g, CAGL0I08745g, CAGL0I08833g, CAGL0I08855g, CAGL0I08965g, CAGL0I09460g, CAGL0I09504g, CAGL0I09548g, CAGL0I09746g, CAGL0I09856g, CAGL0I10010g, CAGL0J00116g, CAGL0J00297g, CAGL0J00605g, CAGL0J01067g, CAGL0J01980g,
CAGL0J02244g, CAGL0J03014g, CAGL0J03080g, CAGL0J03256g, CAGL0J03278g, CAGL0J03894g, CAGL0J04180g, CAGL0J04268g, CAGL0J04554g, CAGL0J05247g, CAGL0J05434g, CAGL0J05544g, CAGL0J05654g, CAGL0J06688g, CAGL0J06908g, CAGL0J06952g, CAGL0J06974g, CAGL0J07062g, CAGL0J07348g, CAGL0J07480g, RAD50, CAGL0J07964g, CAGL0J08206g, CAGL0J08250g, CAGL0J08756g,
CAGL0J08888g, CAGL0J08998g, CAGL0J09152g, CAGL0J09328g, CAGL0J09460g, CAGL0J09526g, CAGL0J09834g, CAGL0J09856g, CAGL0J10054g, CAGL0J10076g, CAGL0J10208g, CAGL0J10318g, CAGL0J10428g, CAGL0J10670g, CAGL0J10780g, CAGL0J11418g, CAGL0J11638g, CAGL0K00605g, CAGL0K01265g, CAGL0K01705g, CAGL0K01815g, CAGL0K02035g, CAGL0K02277g, CAGL0K02409g, CAGL0K02453g,
CAGL0K02783g, CAGL0K02893g, CAGL0K03201g, CAGL0K03223g, CAGL0K03333g, CAGL0K03619g, CAGL0K03663g, CAGL0K04191g, CAGL0K04829g, CAGL0K05027g, CAGL0K05115g, ATH1, CAGL0K05203g, CAGL0K05269g, CAGL0K05511g, CAGL0K05621g, CAGL0K05665g, ADA2, CAGL0K06369g, CAGL0K06831g, CAGL0K07117g, CAGL0K08118g, CAGL0K08426g, CAGL0K08866g, CAGL0K09064g,
CAGL0K09130g, CAGL0K09372g, CAGL0K09438g, CAGL0K09482g, CAGL0K09746g, CAGL0K09790g, CAGL0K09812g, CAGL0K10032g, CAGL0K10120g, CAGL0K10516g, CAGL0K11506g, CAGL0K12408g, CAGL0L00847g, CAGL0L01551g, SNF5, CAGL0L02343g, CAGL0L02409g, CAGL0L02893g, CAGL0L03069g, CAGL0L03201g, SHB17, BCK1, CAGL0L04488g, CAGL0L04620g, CAGL0L04884g,
CAGL0L06776g, CAGL0L07172g, CAGL0L07282g, CAGL0L07480g, CAGL0L07832g, CAGL0L07920g, CAGL0L08228g, CAGL0L08547g, CAGL0L08822g, CAGL0L09471g, CAGL0L09603g, CAGL0L09735g, CAGL0L09845g, CAGL0L09933g, CAGL0L10252g, CAGL0L10780g, CAGL0L10956g, CAGL0L11198g, CAGL0L11264g, CAGL0L12034g, CAGL0L12210g, CAGL0L12276g, ERG10, CAGL0L12606g, CAGL0L12672g,
CAGL0L12694g, CAGL0L12760g, CAGL0L12826g, CAGL0L12848g, CAGL0L13002g, CAGL0L13178g, CAGL0L13222g, CAGL0L13244g, CAGL0L13266g, HIR3, CAGL0M00418g, CAGL0M00572g, CAGL0M00990g, CAGL0M02079g, CAGL0M02189g, CAGL0M02783g, TRL1, CAGL0M03773g, CAGL0M03905g, CAGL0M04037g, CAGL0M04257g, CAGL0M04367g, CAGL0M04719g, CAGL0M04741g, CAGL0M05489g,
CAGL0M05593g, CAGL0M05599g, CAGL0M05687g, CAGL0M06391g, HHF2, CAGL0M07117g, CAGL0M07139g, CAGL0M07590g, CAGL0M07678g, CAGL0M07898g, CAGL0M08294g, CAGL0M08624g, CAGL0M08646g, CAGL0M08756g, CAGL0M09086g, CAGL0M09185g, CAGL0M09273g, CAGL0M09559g, CAGL0M09603g, CAGL0M09614g, CAGL0M10109g, CAGL0M10505g, CAGL0M10549g, CAGL0M11264g, CAGL0M11572g,
CAGL0M11616g, CAGL0M11858g, CAGL0M12254g, CAGL0M12298g, CAGL0M13013g, CAGL0M13123g, CAGL0M13277g, CAGL0M13409g, CAGL0M13585g, CAGL0M13607g, CAGL0M13761g, CAR2, CDC21, COX12, CRH1, CSE4, CTS1, CWP1.1, CYT1, DOS1, EGT2, EPA1, EPA23, EPA3, FEN1,
FKS3, FMP29, GAS1, GAS5, HSC82, HXK2, HXT4, INO1, IPP1, KAR3, MED1, MET6, MIF2, MP65, MT-I, MT-IIB, NUF2, PGK1, PGM1, PIR1, PIR2, PIR4, PIR5, PMU3, PST1,
RFA1, SEC28, SEC53, SSA1, STB5, SUN4, SWI6, TIR1, TPI1, TPS1, TUB2, UGP1, UTR2, VIG9

RNA-seq - wt vs TF mutant (indirect evidence; PMID 34285314). Strain KUE100. Condition: SDB, pH 5.6, 30.C, 30 rpm, 24h. Genes positively regulated (650):
ADI1, AED1, AED2, AQY1, ARG8, ARO10, ARO9, ATG14, AUS1, AWP1, AWP13, AWP3, AWP4, BMT1, BMT2, BMT3, BMT4, BMT6, BMT7, CAD1, CAGL0A00116g, CAGL0A00132g, CAGL0A00154g, CAGL0A00341g, CAGL0A01694g,
PEP1, CAGL0A02002g, CAGL0A02024g, CAGL0A02255g, CAGL0A02277g, CAGL0A02299g, CAGL0A02508g, CAGL0A02981g, CAGL0A03212g, CAGL0A03355r, CAGL0A03740g, HMX1, CAGL0A04235g, CAGL0A04532r, CAGL0A04675g, CAGL0B00440g, CAGL0B00550g, CAGL0B00946g, CAGL0B01100g, CAGL0B02079g, CAGL0B02101g, CAGL0B02123g, CAGL0B02137r, CAGL0B02387g, CAGL0B02651g,
CAGL0B02860g, CAGL0B02981g, CAGL0B03014g, CAGL0B03311g, CAGL0B03520r, CAGL0B03531g, CAGL0B03663g, CAGL0B03817g, CAGL0B03949g, CAGL0B04213g, CAGL0B04433g, CAGL0B04477g, CAGL0B04675g, CAGL0B05126g, CAGL0C00253g, CAGL0C00319g, CAGL0C00671g, CCC1, CAGL0C00946g, CAGL0C00968g, CAGL0C01155g, CAGL0C01551g, CAGL0C01771g, CAGL0C01793g, CAGL0C01859g,
CAGL0C01881g, CAGL0C02541g, CAGL0C02739g, CAGL0C02893g, CAGL0C03113g, CAGL0C03432r, CAGL0C03740g, CAGL0C04048g, CAGL0C04191g, CAGL0C04763g, CAGL0C04785g, CAGL0C04917g, CAGL0C04939g, CAGL0C05269g, CAGL0D00105g, CAGL0D00116g, CAGL0D00176g, PXA2, CAGL0D00374g, CAGL0D00627r, CAGL0D00660g, CAGL0D00902g, CAGL0D00946g, CAGL0D00990g, CAGL0D01232g,
CAGL0D01254g, CAGL0D02134g, CAGL0D02596g, CAGL0D02761g, CAGL0D02794g, CAGL0D03322g, CAGL0D03410g, CAGL0D03960g, CAGL0D04422g, CAGL0D04686g, CAGL0D04708g, CAGL0D05280g, CAGL0D05368g, ROX1, CAGL0D05566g, CAGL0D06028g, CAGL0D06226g, CAGL0D06380g, CAGL0D06600g, CAGL0D06710g, CAGL0E00231g, CAGL0E00649g, ADA3, CAGL0E01089g, CAGL0E01705g,
CAGL0E02035g, CAGL0E02079g, CAGL0E02431g, CAGL0E02761g, CAGL0E03366g, CAGL0E03498g, CAGL0E03762g, CAGL0E03784g, CAGL0E03850g, CAGL0E04312g, CAGL0E04510g, CAGL0E04548g, CAGL0E04774g, CAGL0E05148g, CAGL0E05192g, CAGL0E05214g, CAGL0E05236g, CAGL0E05632g, CAGL0E05654g, CAGL0E05918g, CAGL0E05940g, CAGL0E05962g, CAGL0E05984g, CAGL0E06072g, CAGL0E06094g,
CAGL0E06116g, CAGL0F00176g, FET4, CAGL0F00869g, CAGL0F00891g, CAGL0F01815g, CAGL0F01859g, CAGL0F02101g, CAGL0F03003g, CAGL0F03091g, CAGL0F03641g, CAGL0F04125g, RIB1, CAGL0F04521g, CAGL0F04543g, CAGL0F04631g, CAGL0F04697g, CAGL0F04785g, CAGL0F04807g, CAGL0F04851g, CAGL0F04917g, CAGL0F05071g, CAGL0F05093g, CAGL0F05247g, CAGL0F05599g,
CAGL0F05687g, CAGL0F05709g, CAGL0F05929g, CAGL0F06391g, CAGL0F06501g, CAGL0F06545g, CAGL0F06875g, CAGL0F07007g, CAGL0F07051g, CAGL0F07953g, CAGL0F07975g, CAGL0F08195g, CAGL0F08217g, CAGL0G00105g, CAGL0G00550g, CAGL0G00869r, CAGL0G00874r, CAGL0G01122g, CAGL0G01716g, CAGL0G01738g, CAGL0G01947g, CAGL0G02365g, CAGL0G02453g, CAGL0G02563g, CAGL0G02717g,
CAGL0G02739g, CAGL0G03267g, CAGL0G03531g, CAGL0G03553g, CAGL0G03619g, CAGL0G03773g, CAGL0G04125g, CAGL0G04279g, CAGL0G04631g, CAGL0G05093g, CAGL0G05269g, CAGL0G05357g, CAGL0G05544g, CAGL0G05566g, CAGL0G05632g, CAGL0G05676g, CAGL0G05720g, CAGL0G05852g, CAGL0G05962g, CAGL0G05984g, CAGL0G06006g, CAGL0G06072g, CAGL0G06380g, CAGL0G06732g, CAGL0G07623g,
GRX4, CAGL0G08558g, RPL9B, CAGL0G09273g, CAGL0G09691g, CAGL0G09757g, CAGL0H00330g, CAGL0H00352g, CAGL0H00396g, CAGL0H00660g, CAGL0H00825g, CAGL0H01177g, CAGL0H01881g, CAGL0H02519g, CAGL0H03113g, CAGL0H03421g, CAGL0H03663g, YCP4, CAGL0H04037g, CAGL0H04543g, CAGL0H05181g, CAGL0H05203g, CAGL0H05247g, CAGL0H05687g, CAGL0H06468r,
CAGL0H06545g, SLN1, CAGL0H06611g, CAGL0H06622g, PCK1, CAGL0H06787g, CAGL0H06809g, CAGL0H06831g, CAGL0H07051g, CAGL0H07337g, CAGL0H07469g, CAGL0H07667g, CAGL0H08063g, CAGL0H08107g, CAGL0H08129g, CIN5, CAGL0H08261g, CAGL0H08778g, CAGL0H08844g, CAGL0H09152g, CAGL0H09460g, CAGL0H09504g, TIR5, TIR4, CAGL0H09966g,
CAGL0H10120g, CAGL0H10362g, CAGL0H10450g, CAGL0I00143g, CAGL0I00374g, CAGL0I00462g, CAGL0I00902g, CAGL0I02046g, CAGL0I02574g, CAGL0I03212g, CAGL0I03740g, BPL1, CAGL0I04004g, CAGL0I05060g, CAGL0I06424g, MDM34, CAGL0I07051g, CAGL0I07205g, CAGL0I07249g, CAGL0I07381g, CAGL0I07865g, CAGL0I08107g, CAGL0I08305g, CAGL0I08503g, CAGL0I08591g,
CAGL0I08987g, CAGL0I09009g, CAGL0I09086g, CAGL0I09328g, CAGL0I09394g, CAGL0I09592g, CAGL0I09702g, CAGL0I10125g, CAGL0I10211g, CAGL0I10670g, CAGL0I10747g, CAGL0I10791g, CAGL0J00105g, CAGL0J00187g, CAGL0J00209g, CAGL0J00363g, CAGL0J00385g, CAGL0J00451g, CAGL0J00495g, CAGL0J01375g, CAGL0J02128g, CAGL0J02464g, CAGL0J02530g, CAGL0J02618g, ICL1,
CAGL0J03124g, CAGL0J03916g, CAGL0J04004g, FUS3, CAGL0J04884g, CAGL0J04972g, CAGL0J05104g, CAGL0J05302g, CAGL0J05390g, CAGL0J05830g, CAGL0J05852g, MEP2, CAGL0J06314g, CAGL0J06820g, CAGL0J07018g, CAGL0J07040g, CAGL0J07150g, CAGL0J07172g, CAGL0J07590g, CAGL0J07810g, CAGL0J08184g, CAGL0J08316g, CAGL0J08481g, CAGL0J08547g, CAGL0J08591g,
CAGL0J08613g, CAGL0J09262g, CAGL0J09306g, CAGL0J09592g, CAGL0J09922g, CAGL0J09988g, CAGL0J10120g, CAGL0J10494g, CAGL0J10538g, CAGL0J10846g, CAGL0J11242g, CAGL0J11528g, CAGL0J11550g, CAGL0J11836g, CAGL0J11847r, CAGL0J12034g, CAGL0K00121g, CAGL0K00308r, STE6, CAGL0K00583g, CAGL0K02629g, CAGL0K03003g, CAGL0K03069g, YPK2, CAGL0K03459g,
CAGL0K03751g, RME1, ERG25, CAGL0K04587g, CAGL0K04653g, CAGL0K04873g, CAGL0K05247g, CAGL0K05390g, NOX1, CAGL0K05995g, CAGL0K06237g, CAGL0K06380g, CAGL0K07007g, CAGL0K07183g, CAGL0K07271g, CAGL0K07337g, CAGL0K07436g, GAT1, CAGL0K07678g, CAGL0K07964g, CAGL0K08030g, CAGL0K08074g, CAGL0K08206g, CAGL0K08228g, CAGL0K08272g,
CAGL0K08338g, AAT1, CAGL0K08734g, CAGL0K09284g, CAGL0K09702g, CAGL0K09922g, CAGL0K10164g, CAGL0K10186g, CAGL0K10428g, CAGL0K10604g, CAGL0K10714g, CAGL0K10846g, CAGL0K10879g, CAGL0K10898r, CAGL0K11066g, CAGL0K11616g, CAGL0K12067r, CAGL0K12078g, CAGL0K12100g, CAGL0K12210g, CAGL0K12254g, CAGL0K12958g, CAGL0L00205g, BCR1, CAGL0L00649g,
CAGL0L00737g, CAGL0L02013g, CAGL0L02167g, CAGL0L02321g, CAGL0L02431g, CAGL0L02519g, CAGL0L02607g, CAGL0L02717g, CAGL0L03157g, GAP1, CAGL0L03355g, CAGL0L03377g, CAGL0L03410g, CAGL0L03498g, CAGL0L03696g, CAGL0L03828g, CAGL0L03846g, CAGL0L03872g, CAGL0L03916g, CAGL0L03938g, MLS1, CAGL0L04378g, CAGL0L04422g, CAGL0L05258g, CAGL0L05786g,
CAGL0L05984g, ATG1, CAGL0L06374g, CAGL0L06446g, CAGL0L06468g, CAGL0L06512g, CAGL0L06644g, CAGL0L06798g, CAGL0L06864g, CAGL0L06930g, CAGL0L07084g, CAGL0L07128g, CAGL0L07348g, CWH43, CAGL0L08044r, CAGL0L08448g, CAGL0L08481g, CAGL0L08492g, CAGL0L08954g, CAGL0L09086g, CAGL0L09273g, SUT2, CAGL0L09537g, CAGL0L10092g, TPO4,
CAGL0L11374g, CAGL0L11440g, CAGL0L11616g, CAGL0L12012g, CAGL0L12144g, CAGL0L12254g, CAGL0L12320g, CAGL0L12342g, CAGL0L13046g, CAGL0L13392g, CAGL0L13431g, CAGL0M00550g, CAGL0M00594g, CAGL0M00616g, CAGL0M00792g, CAGL0M01298g, CAGL0M01474g, CAGL0M01694g, TEC1, CAGL0M01870g, CAGL0M01914g, CAGL0M01936g, CAGL0M01958g, CAGL0M01980g, CAGL0M02013g,
CAGL0M02365g, PXA1, CAGL0M02629g, CAGL0M02871g, CAGL0M02915g, CAGL0M03135g, CAGL0M03465g, CAGL0M04213g, CAGL0M04499g, CAGL0M05445g, CAGL0M05995g, CAGL0M06215g, CAGL0M06611g, CAGL0M06633g, CAGL0M06721g, CAGL0M06882r, CAGL0M06889r, CAGL0M06985g, CAGL0M07205g, EFG1, CAGL0M07744g, CAGL0M08250g, CAGL0M08426g, CAGL0M08536g, CAGL0M08558g,
CAGL0M08712g, CAGL0M08734g, CAGL0M09020g, CAGL0M09537g, CAGL0M09713g, CAGL0M10043g, CAGL0M10065g, CAGL0M10153g, LAC1, CAGL0M10285g, CAGL0M10417g, CAGL0M10571g, CAGL0M11660g, CAGL0M11990g, CAGL0M12793g, CAGL0M12881g, CAGL0M13266g, CAGL0M13651g, CBF3D, CDR1, CEP3, CTA1, CWP1.2, CYB2, CYN1,
DIP5, DUR3, DUR31, ECM4, ENA1, EPA10, EPA12, EPA20, EPA8, EPA9, ERG1, ERG11, ERG3, ERG6, FBP26, FCY21, FLR1, GAL11B, GAS4, GCY1, GIN3, GLO1, GLT1, GPX2, GRE2(A),
GRE2(B), GRX7, GSH1, HAC1, HIS3, HSP12, HSP31, HXT3, HXT5, LSU, MET1, MET28, MET7, MSN4, MUP1, NCE103, NFU1, NUD1, OAZ1, PDH1, PEX10, PEX11, PEX12, PEX2, PEX21,
PEX21B, PEX23B, PEX24, PEX25, PEX3, PEX32, PEX4, PEX5B, PEX7, PHM1, PHO8, PHO84, PHO86, PLB1, PMU1, PUP1, PWP1, PWP3, PWP5, RDN18-1, RDN5-1, RER1, SCM4, SCS7, SIT1,
SNF2, SNQ2, SSA3, SSU, SUE1, SUR2, TBF1, TIR3, TNR2, TOS8, TPO1_1, TPO1_2, TSA1, URA3, YAP6, YBT1, YHB1, YKU80, YPS10, YPS3, YPS4, YPS6, YPS7, tA(AGC)2, tG(GCC)3
